Relations of Homo sapiens LSP1P5 in Comparative Toxicogenomics Database, through Pathway Commons

LSP1P5 is affected by benzo[a]pyrene [PMID 27901495]; temozolomide [PMID 31758290].